Peptide ligand-binding receptors
Signed pathway graph from Reactome. Organism: Homo sapiens.

- Angiotensin II receptor:Angiotensin II is a complex of AGT receptor, AGT
- Apelin receptor:apelin peptides is a complex of APLNR, APLN
- Bombesin-like receptor:bombesin-like peptide is a complex of Bombesin-like receptor, Bombesin-like peptide
- C5a receptor:C5a is a complex of C5, C5AR1
- CCK:Cholecystokinin receptor is a complex of CCK, Cholecystokinin receptor
- DARC-1:CXCL8 is a complex of DARC, CXCL8
- Endothelin:Endothelin receptor is a complex of Endothelin, Endothelin receptor
- Galanin:Galanin receptor is a complex of Galanin receptor, GAL
- Bradykinin receptor:bradykinin is a complex of KNG1, Bradykinin receptor
- Corticotropin:Melanocortin receptor 2 is a complex of POMC, MC2R
- MSH:Melanocortin receptor is a complex of Melanocortin receptor, POMC
- NPY peptides:NPY receptors is a complex of NPY family of peptides, Neuropeptide Y receptors
- Neuropeptides B/W receptor:neuropeptides B/W is a complex of Neuropeptides B/W, Neuropeptides B/W receptors
- Neurotensin:Neurotensin receptor is a complex of Neurotensin receptor, NTS
- Opioid receptor:opioid ligand is a complex of Opioid receptors, Opioid ligands
- Nociceptin receptor:nociceptin is a complex of OPRL1, PNOC
- PrRP:GRP10 is a complex of PRLHR, PRLH
- Somatostatin receptor:somatostatin is a complex of Somatostatin receptors, SST
- Metastin:KiSS1R is a complex of KISS1R, UniProt:Q15726 KISS1 subunit 68 121 68-121
- Thrombin:Proteinase-activated receptor is a complex of Proteinase-activated receptor, activated thrombin (factor IIa)
- GPER:estrogen is a complex of GPER, estrogen

Genes (22): ACKR1, AGT, APLN, APLNR, C5, C5AR1, CCK, CXCL8, GAL, GPER1, KISS1, KISS1R, KNG1, MC2R, NPY, NTS, OPRL1, PNOC, POMC, PRLH, PRLHR, SST